ansatrienin biosynthesis (MetaCyc pathway; reactions matched in BKMS-react)

1. L-alanine = D-alanine
   enzyme: alanine racemase (EC 5.1.1.1) [Escherichia coli K-12 alr, dadX; Bacillus subtilis subsp. subtilis str. 168 alr1, alr2]; amino-acid racemase (EC 5.1.1.10) [Escherichia coli K-12 ygeA; Bacillus subtilis subsp. subtilis str. 168 racX]; ornithine racemase (EC 5.1.1.12); aspartate racemase (EC 5.1.1.13); 2-aminohexano-6-lactam racemase (EC 5.1.1.15); serine racemase (EC 5.1.1.18) [Homo sapiens SRR; Mus musculus Srr; Arabidopsis thaliana SR]; 4-hydroxyproline epimerase (EC 5.1.1.8); arginine racemase (EC 5.1.1.9); D-amino-acid transaminase (EC 2.6.1.21) [Arabidopsis thaliana DAAT; Bacillus subtilis subsp. subtilis str. 168 dat]
   note: natural substrates
   ids: KEGG R00401; MetaCyc ALARACECAT-RXN; SABIO-RK 862; BRENDA BR162
2. ATP + D-alanine + holo-[D-alanyl-carrier protein] = AMP + diphosphate + D-alanyl-[D-alanyl-carrier protein]
   enzyme: D-alanine-[D-alanyl-carrier protein] ligase (EC 6.2.1.54) [Bacillus subtilis subsp. subtilis str. 168 dltA]
   note: natural substrates, protein
   ids: MetaCyc RXN-18014; BRENDA BR52380
3. 3-amino-5-hydroxybenzoyl-[ansatrienin PKS] + (S)-methylmalonyl-CoA + malonyl-CoA + NADPH + H+ = nonaketide-[ansatrienin PKS] + coenzyme A + NADP+ + CO2 + H2O
   enzyme:  (EC 2.3.1.M77)
   note: natural substrates
   ids: MetaCyc RXN-20327
4. 3-amino-5-hydroxybenzoate + ATP + holo acp domain within a [polyketide synthase] = 3-amino-5-hydroxybenzoyl-[ansatrienin PKS] + AMP + diphosphate
   enzyme: 3-amino-5-hydroxybenzoate-[acyl-carrier protein] ligase (EC 6.2.1.74)
   note: natural substrates, generic, polymer, protein
   ids: MetaCyc RXN-20329
5. D-alanyl-[D-alanyl carrier protein] + 3-O-methylprotoansatrienin = holo [D-alanyl carrier protein] + D-alanyl-3-O-methylprotoansatrienin
   enzyme:  (EC 2.3.2.v)
   note: natural substrates, protein
   ids: MetaCyc RXN-20415
6. cyclohexane-1-carbonyl-CoA + D-alanyl-3-O-methylprotoansatrienin = trienomycin A + coenzyme A + H+
   enzyme:  (EC 2.3.1.dp)
   note: natural substrates
   ids: MetaCyc RXN-20424
7. S-adenosyl-L-methionine + protoansatrienin = S-adenosyl-L-homocysteine + 3-O-methylprotoansatrienin + H+
   enzyme:  (EC 2.1.1.M52)
   note: natural substrates
   ids: MetaCyc RXN-20425
8. (2S)-2-methylbutanoyl-CoA + D-alanyl-3-O-methylprotoansatrienin = trienomycin B + coenzyme A + H+
   enzyme:  (EC 2.3.1.dp)
   note: natural substrates
   ids: MetaCyc RXN-20431
9. nonaketide-[ansatrienin PKS] = protoansatrienin + holo acp domain within a [polyketide synthase]
   enzyme:  (EC 2.3.1.M78)
   note: natural substrates, generic, polymer, protein
   ids: MetaCyc RXN-20328
Gene names in square brackets are Swiss-Prot proteins with that EC number.